Candidate Homo sapiens genes, from OCR of the figure and alias matching: TXN, TNFSF14, FDX1

Caption: Posttranslational redox regulation of starch biosynthesis in response to light and sugar signals. Light activation of starch synthesis involves posttranslational redox activation of AGPase in the chloroplast () and resembles the light activation of enzymes of the Calvin-Benson cycle and related photosynthetic processes. Photosynthetic electron transport leads to reduction of Fdx, and reducing equivalents are transferred by FTR to Trx f or m, which activate target enzymes by the reduction of regulatory disulfides. NTRC, containing both an NADP-Trx reductase and a Trx in a single polypeptide, serves as an alternate system for transferring reducing equivalents from NADPH to AGPase, thereby enhancing storage starch synthesis (). In the light, NTRC is mainly linked to photoreduced Fdx via Fdx-NADP reductase (identified with the dashed arrow) and complements the FTR/Trx system in activating AGPase. In the dark or under conditions in which light reactions are impaired, NTRC is primarily linked to sugar oxidation via the initial reactions of the oxidative pentose phosphate pathway (OPP) and in this way regulates AGPase independently of the Fdx/Trx system. Redox activation of AGPase is also induced by Suc, which operates in leaves in the light and in nonphotosynthetic tissues (; ). Tre-6-P acts an intracellular signal, linking Suc in the cytosol with AGPase in the plastid (; ). In the working model, an increase in Suc is sensed in the cytosol, leading to an increase in the level of Tre-6-P by modulating Tre-6-P synthase (TPS) and/or Tre-6-P phosphatase (TPP). Tre-6-P is taken up into the plastid and promotes NTRC- and/or FTR/Trx-dependent redox activation of AGPase by a yet unresolved mechanism. SnRK1 is also implicated in this Suc signaling pathway, although its specific role in signal transduction is not fully resolved yet (; ; ). How SnRK1 and Tre-6-P interact in this signaling cascade is unclear and may depend on the tissue.
Paper: Regulation of Starch Biosynthesis in Response to a Fluctuating Environment. Peter Geigenberger. Plant Physiol. 2011 Apr;155(4):1566-1577. PMC3091114, F3
Pathway figure: Posttranslational redox regulation of starch biosynthesis in response to light and sugar signals
